Glycine biosynthesis in Ralstonia nicotianae (strain ATCC BAA-1114 / GMI1000) (Ralstonia solanacearum)

Class: Amino-acid biosynthesis

Sub-pathway: glycine from L-serine
Step 1 of 1: Serine hydroxymethyltransferase 1, gene glyA1 (RSc0729), UniProt Q8Y1G1, EC 2.1.2.1
  (6R)-5,10-methylene-5,6,7,8-tetrahydrofolate + glycine + H2O = (6S)-5,6,7,8-tetrahydrofolate + L-serine [RHEA:15481]
  Cofactors: pyridoxal 5'-phosphate
  Location: Cytoplasm
  Function: Catalyzes the reversible interconversion of serine and glycine with tetrahydrofolate (THF) serving as the one-carbon carrier. This reaction serves as the major source of one-carbon groups required for the biosynthesis of purines, thymidylate, methionine, and other important biomolecules. Also exhibits THF-independent aldolase activity toward beta-hydroxyamino acids, producing glycine and aldehydes, via a retro-aldol mechanism.
  Evidence for the pathway: by sequence model
Step 1 of 1: Serine hydroxymethyltransferase 2, gene glyA2 (RSp0055), UniProt Q8XTQ1, EC 2.1.2.1
  (6R)-5,10-methylene-5,6,7,8-tetrahydrofolate + glycine + H2O = (6S)-5,6,7,8-tetrahydrofolate + L-serine [RHEA:15481]
  Cofactors: pyridoxal 5'-phosphate
  Location: Cytoplasm
  Evidence for the pathway: by sequence model
